Module: Dapdiamides biosynthesis, L-2,3-diaminopropanoate => dapdiamide A/B/C
KEGG module M00904
Class: Pathway modules > Biosynthesis of other secondary metabolites > Biosynthesis of other antibiotics

Reaction steps:
1. L-2,3-Diaminopropanoate => N3-Fumaroyl-L-2,3-diaminopropanoate. ATP + Fumarate + L-2,3-Diaminopropanoate <=> AMP + Diphosphate + N3-Fumaroyl-L-2,3-diaminopropanoate (R10940, EC 6.3.2.46); catalysed by fumarate---(S)-2,3-diaminopropanoate ligase (ddaG, K22113).
2. N3-Fumaroyl-L-2,3-diaminopropanoate => 3-{[(2E)-4-Amino-4-oxobut-2-enoyl]amino}-L-alanine. N3-Fumaroyl-L-2,3-diaminopropanoate + L-Glutamine + ATP + H2O <=> 3-{[(2E)-4-Amino-4-oxobut-2-enoyl]amino}-L-alanine + L-Glutamate + AMP + Diphosphate (R12352, EC 6.3.5.-); catalysed by N-3-fumaroyl-(S)-2,3-diaminopropanoate amidotransferase (ddaH, K01957).
3. 3-{[(2E)-4-Amino-4-oxobut-2-enoyl]amino}-L-alanine => Dapdiamide A. ATP + 3-{[(2E)-4-Amino-4-oxobut-2-enoyl]amino}-L-alanine + L-Valine <=> ADP + Orthophosphate + Dapdiamide A (R10942, EC 6.3.2.47); catalysed by dapdiamide synthase (ddaF, K22114).
4. From the product of step 2: 3-{[(2E)-4-Amino-4-oxobut-2-enoyl]amino}-L-alanine => Dapdiamide B. ATP + 3-{[(2E)-4-Amino-4-oxobut-2-enoyl]amino}-L-alanine + L-Isoleucine <=> ADP + Orthophosphate + Dapdiamide B (R10943, EC 6.3.2.47); catalysed by dapdiamide synthase (ddaF, K22114).
5. From the product of step 2: 3-{[(2E)-4-Amino-4-oxobut-2-enoyl]amino}-L-alanine => Dapdiamide C. ATP + 3-{[(2E)-4-Amino-4-oxobut-2-enoyl]amino}-L-alanine + L-Leucine <=> ADP + Orthophosphate + Dapdiamide C (R10944, EC 6.3.2.47); catalysed by dapdiamide synthase (ddaF, K22114).

Required orthologs, block by block:
1. fumarate---(S)-2,3-diaminopropanoate ligase (ddaG, K22113)
2. N-3-fumaroyl-(S)-2,3-diaminopropanoate amidotransferase (ddaH, K01957)
3. dapdiamide synthase (ddaF, K22114)

Logical definition:
K22113 K01957 K22114

Pathways:
* Biosynthesis of various antibiotics (map00998)
* Metabolic pathways (map01100)
* Biosynthesis of secondary metabolites (map01110)

References:
* Hollenhorst MA et al. The ATP-dependent amide ligases DdaG and DdaF assemble the fumaramoyl-dipeptide scaffold of the dapdiamide antibiotics. Biochemistry 48:10467-72 (2009) doi:10.1021/bi9013165
